Protein Metabolism (pathway)

ModelSEED model template for archaea, version 6. Each reaction is followed by the functional roles that bring it into a model.

H2O + trdox + Peptide-L-methionine <=> trdrd + Peptide-L-methionine (R)-S-oxide (rxn07438; conditional)
  requires: Peptide methionine sulfoxide reductase MsrB (EC 1.8.4.12) OR Peptide-methionine (R)-S-oxide reductase MsrB (EC 1.8.4.12)